A drug

Properties:
Formula: C17H18N4O3S
Exact mass: 358.1100
Mol weight: 358.42

Efficacy:
Antiviral

This drug is Zinviroxime (USAN).
KEGG drug D06375

Cross-references:
CAS: 72301-78-1
PubChem: 47208032
LigandBox: D06375
NIKKAJI: J34.294G
